DA 8031
Rattus norvegicus, Comparative Toxicogenomics Database, MeSH C559089

Effects on cell and tissue processes:
- DA 8031 inhibits the reaction [p-Chloroamphetamine results in increased sperm ejaculation], in Penis, Pudendal Nerve (PMID 23394880)
